Reaction: Ciceritol [side 1] + H(+) [side 1] + ADP [side 1] + phosphate [side 1] = Ciceritol [side 2] + ATP [side 1] + H2O [side 1]
Mass and charge balanced. Transport between compartments.
Compounds:
- Ciceritol (MNXM16702; chebi:191970), C19H34O16, charge 0, SMILES CO[C@H]1[C@H](O)[C@@H](O[C@H]2O[C@H](CO[C@H]3O[C@H](CO)[C@H](O)[C@H](O)[C@H]3O)[C@H](O)[C@H](O)[C@H]2O)[C@@H](O)[C@H](O)[C@@H]1O
- H(+) (MNXM1; mnx:PROTON), H, charge 1, SMILES [H+]
- ADP (MNXM40333; chebi:456216), C10H12N5O10P2, charge -3, SMILES NC1=NC=NC2=C1N=CN2[C@@H]1O[C@H](COP(=O)([O-])OP(=O)([O-])[O-])[C@@H](O)[C@H]1O
- phosphate (MNXM9; chebi:43474), HO4P, charge -2, SMILES [H]OP(=O)([O-])[O-]
- ATP (MNXM3; chebi:30616), C10H12N5O13P3, charge -4, SMILES NC1=NC=NC2=C1N=CN2[C@@H]1O[C@H](COP(=O)([O-])OP(=O)([O-])OP(=O)([O-])[O-])[C@@H](O)[C@H]1O
- H2O (WATER; mnx:WATER), H2O, charge 0, SMILES [H]O[H]

The same reaction in each source database:
- ModelSEED: H2O [inside] + ATP [inside] + O-alpha-D-galactopyranosyl-(1->6)-O-alpha-D-galactopyranosyl-(1->2)-4-O-methyl-chiro-inositol [outside] = ADP [inside] + Phosphate [inside] + H+ [inside] + O-alpha-D-galactopyranosyl-(1->6)-O-alpha-D-galactopyranosyl-(1->2)-4-O-methyl-chiro-inositol [inside]

Names: ATP phosphohydrolase (disaccharide-importing); 3.6.3.18-RXN.ce.metaexp.CPD-8049_CPD-8049; oligosaccharide-transporting ATPase
EC numbers: 3.6.3.18 (Transferred entry: 7.5.2.2)
Source identifiers: ModelSEED rxn18561
MetaNetX MNXR174880
